CD244: pathway-derived functional interactions
Reactome functional interaction network. Organism: Homo sapiens.

- CD244 is functionally linked, without direction, to [same complex, shared input] CD48.